EC 1.1.3.48: 3-deoxy-alpha-D-manno-octulosonate 8-oxidase

Class: Oxidoreductases (EC 1.-.-.-) > Acting on the CH-OH group of donors (EC 1.1.-.-) > With oxygen as acceptor (EC 1.1.3.-)
Reaction catalysed:
- 3-deoxy-alpha-D-manno-oct-2-ulosonate + O2 = 3,8-dideoxy-8-oxo-alpha-D-manno-octulosonate + H2O2
Rhea reactions: 3-deoxy-alpha-D-manno-oct-2-ulosonate + O2 = 3,8-dideoxy-8-oxo-alpha-D-manno-octulosonate + H2O2 (RHEA:46888)
Comments:
- The enzyme, characterized from the bacterium Shewanella oneidensis, is involved in the formation of 8-amino-3,8-dideoxy-alpha-D-manno-octulosonate, an aminated form of Kdo found in lipopolysaccharides of members of the Shewanella genus. cf. EC 2.6.1.109.
Cofactors recorded on its proteins: a divalent metal cation (1)
Pathways recorded on its proteins:
- Bacterial outer membrane biogenesis; lipopolysaccharide biosynthesis (1)

Swiss-Prot proteins (1 in 1 organisms):
- Shewanella oneidensis (strain ATCC 700550 / JCM 31522 / CIP 106686 / LMG 19005 / NCIMB 14063 / MR-1): kdnB (Q8EEB0)
